Pathway: tetrahydrofolate interconversion
Organism: Microcystis aeruginosa (strain NIES-843 / IAM M-2473)

Class: One-carbon metabolism

Member: Bifunctional protein FolD, gene folD (MAE_46740), UniProt B0JUP8, EC 1.5.1.5, 3.5.4.9
  (6R)-5,10-methylene-5,6,7,8-tetrahydrofolate + NADP(+) = (6R)-5,10-methenyltetrahydrofolate + NADPH [RHEA:22812]
  (6R)-5,10-methenyltetrahydrofolate + H2O = (6R)-10-formyltetrahydrofolate + H(+) [RHEA:23700]
  Evidence for the pathway: by sequence model
Member: Serine hydroxymethyltransferase, gene glyA (MAE_38800), UniProt B0JPX8, EC 2.1.2.1
  (6R)-5,10-methylene-5,6,7,8-tetrahydrofolate + glycine + H2O = (6S)-5,6,7,8-tetrahydrofolate + L-serine [RHEA:15481]
  Cofactors: pyridoxal 5'-phosphate
  Location: Cytoplasm
  Function: Catalyzes the reversible interconversion of serine and glycine with tetrahydrofolate (THF) serving as the one-carbon carrier. This reaction serves as the major source of one-carbon groups required for the biosynthesis of purines, thymidylate, methionine, and other important biomolecules. Also exhibits THF-independent aldolase activity toward beta-hydroxyamino acids, producing glycine and aldehydes, via a retro-aldol mechanism.
  Evidence for the pathway: by sequence model
